Organism: Mus musculus (Mouse)

Sub-pathway: zymosterol from lanosterol
Step 1 of 6: Lanosterol 14-alpha demethylase, gene Cyp51a1, UniProt Q8K0C4, EC 1.14.14.154
  a 14alpha-methyl steroid + 3 reduced [NADPH--hemoprotein reductase] + 3 O2 => a Delta(14) steroid + formate + 3 oxidized [NADPH--hemoprotein reductase] + 4 H2O + 4 H(+) [RHEA:54028] PMID:21705796
  lanosterol + 3 reduced [NADPH--hemoprotein reductase] + 3 O2 => 4,4-dimethyl-5alpha-cholesta-8,14,24-trien-3beta-ol + formate + 3 oxidized [NADPH--hemoprotein reductase] + 4 H2O + 4 H(+) [RHEA:25286] PMID:21705796
  24,25-dihydrolanosterol + 3 reduced [NADPH--hemoprotein reductase] + 3 O2 => 4,4-dimethyl-8,14-cholestadien-3beta-ol + formate + 3 oxidized [NADPH--hemoprotein reductase] + 4 H2O + 4 H(+) [RHEA:45960] PMID:21705796
  a 14alpha-methyl steroid + reduced [NADPH--hemoprotein reductase] + O2 => a 14alpha-hydroxymethyl steroid + oxidized [NADPH--hemoprotein reductase] + H2O + H(+) [RHEA:68060]
  a 14alpha-hydroxymethyl steroid + reduced [NADPH--hemoprotein reductase] + O2 => a 14alpha-formyl steroid + oxidized [NADPH--hemoprotein reductase] + 2 H2O + H(+) [RHEA:68064]
  a 14alpha-formyl steroid + reduced [NADPH--hemoprotein reductase] + O2 => a Delta(14) steroid + formate + oxidized [NADPH--hemoprotein reductase] + H2O + 2 H(+) [RHEA:68068]
  lanosterol + reduced [NADPH--hemoprotein reductase] + O2 => 32-hydroxylanosterol + oxidized [NADPH--hemoprotein reductase] + H2O + H(+) [RHEA:75103]
  32-hydroxylanosterol + reduced [NADPH--hemoprotein reductase] + O2 => 32-oxolanosterol + oxidized [NADPH--hemoprotein reductase] + 2 H2O + H(+) [RHEA:75107]
  32-oxolanosterol + reduced [NADPH--hemoprotein reductase] + O2 => 4,4-dimethyl-5alpha-cholesta-8,14,24-trien-3beta-ol + formate + oxidized [NADPH--hemoprotein reductase] + H2O + 2 H(+) [RHEA:75111]
  24,25-dihydrolanosterol + reduced [NADPH--hemoprotein reductase] + O2 => 32-hydroxy-24,25-dihydrolanosterol + oxidized [NADPH--hemoprotein reductase] + H2O + H(+) [RHEA:75079]
  32-hydroxy-24,25-dihydrolanosterol + reduced [NADPH--hemoprotein reductase] + O2 => 32-oxo-24,25-dihydrolanosterol + oxidized [NADPH--hemoprotein reductase] + 2 H2O + H(+) [RHEA:75087]
  32-oxo-24,25-dihydrolanosterol + reduced [NADPH--hemoprotein reductase] + O2 => 4,4-dimethyl-8,14-cholestadien-3beta-ol + formate + oxidized [NADPH--hemoprotein reductase] + H2O + 2 H(+) [RHEA:75083]
  Cofactors: heme
  Regulation: Inhibited by azalanstat. Inhibited by azole antifungal agents ketoconazole, itraconazole and fluconazole.
  Location: Endoplasmic reticulum membrane; Single-pass membrane protein. Microsome membrane; Single-pass membrane protein
  Function: Sterol 14alpha-demethylase that plays a critical role in the cholesterol biosynthesis pathway, being cholesterol the major sterol component in mammalian membranes as well as a precursor for bile acid and steroid hormone synthesis (PubMed:21705796). Cytochrome P450 monooxygenase that catalyzes the three-step oxidative removal of the 14alpha-methyl group (C-32) of sterols such as lanosterol (lanosta-8,24-dien-3beta-ol) and 24,25-dihydrolanosterol (DHL) in the form of formate, and converts the sterols to 4,4-dimethyl-5alpha-cholesta-8,14,24-trien-3beta-ol and 4,4-dimethyl-8,14-cholestadien-3beta-ol, respectively, which are intermediates of cholesterol biosynthesis (PubMed:21705796). Can also demethylate substrates not intrinsic to mammals, such as eburicol (24-methylene-24,25-dihydrolanosterol), but at a lower rate than DHL (By similarity).
  Evidence for the pathway: by similarity
Step 3 of 6: Methylsterol monooxygenase 1, gene Msmo1, UniProt Q9CRA4, EC 1.14.18.9
  4,4-dimethyl-5alpha-cholest-7-en-3beta-ol + 6 Fe(II)-[cytochrome b5] + 3 O2 + 5 H(+) => 4alpha-carboxy-4beta-methyl-5alpha-cholest-7-ene-3beta-ol + 6 Fe(III)-[cytochrome b5] + 4 H2O [RHEA:55220]
  4,4-dimethyl-5alpha-cholesta-8,24-dien-3beta-ol + 6 Fe(II)-[cytochrome b5] + 3 O2 + 5 H(+) => 4beta-methylzymosterol-4alpha-carboxylate + 6 Fe(III)-[cytochrome b5] + 4 H2O [RHEA:55244]
  4alpha-methylzymosterol + 6 Fe(II)-[cytochrome b5] + 3 O2 + 5 H(+) => 4alpha-carboxyzymosterol + 6 Fe(III)-[cytochrome b5] + 4 H2O [RHEA:47056]
  4alpha-methyl-5alpha-cholest-7-en-3beta-ol + 6 Fe(II)-[cytochrome b5] + 3 O2 + 5 H(+) => 4alpha-carboxy-5alpha-cholest-7-en-3beta-ol + 6 Fe(III)-[cytochrome b5] + 4 H2O [RHEA:62768]
  4,4-dimethyl-5alpha-cholest-8-en-3beta-ol + 6 Fe(II)-[cytochrome b5] + 3 O2 + 5 H(+) => 4alpha-carboxy-4beta-methyl-5alpha-cholest-8-en-3beta-ol + 6 Fe(III)-[cytochrome b5] + 4 H2O [RHEA:62776]
  4alpha-methyl-5alpha-cholest-8-en-3beta-ol + 6 Fe(II)-[cytochrome b5] + 3 O2 + 5 H(+) => 4alpha-carboxy-5alpha-cholest-8-ene-3beta-ol + 6 Fe(III)-[cytochrome b5] + 4 H2O [RHEA:62780]
  Cofactors: Fe cation
  Location: Endoplasmic reticulum membrane; Multi-pass membrane protein
  Evidence for the pathway: by similarity
Step 4 of 6: Sterol-4-alpha-carboxylate 3-dehydrogenase, decarboxylating, gene Nsdhl, UniProt Q9R1J0, EC 1.1.1.170
  a 3beta-hydroxysteroid-4alpha-carboxylate + NADP(+) = a 3-oxosteroid + CO2 + NADPH [RHEA:34771] PMID:10369263, PMID:14567972
  a 3beta-hydroxysteroid-4alpha-carboxylate + NAD(+) = a 3-oxosteroid + CO2 + NADH [RHEA:34775] PMID:10369263, PMID:14567972
  4alpha-carboxyzymosterol + NADP(+) => zymosterone + CO2 + NADPH [RHEA:33455] PMID:10369263, PMID:14567972
  4alpha-carboxy-4beta-methyl-5alpha-cholest-8-en-3beta-ol + NADP(+) => 4alpha-methyl-5alpha-cholest-8-en-3-one + CO2 + NADPH [RHEA:46828] PMID:10369263, PMID:14567972
  4alpha-carboxy-5alpha-cholest-8-ene-3beta-ol + NADP(+) => 5alpha-cholest-8-en-3-one + CO2 + NADPH [RHEA:46848] PMID:10369263, PMID:14567972
  4beta-methylzymosterol-4alpha-carboxylate + NADP(+) => 3-dehydro-4-methylzymosterol + CO2 + NADPH [RHEA:33447] PMID:14567972
  4beta-methylzymosterol-4alpha-carboxylate + NAD(+) => 3-dehydro-4-methylzymosterol + CO2 + NADH [RHEA:47160] PMID:14567972
  4alpha-carboxy-5alpha-cholest-8-ene-3beta-ol + NAD(+) => 5alpha-cholest-8-en-3-one + CO2 + NADH [RHEA:47172] PMID:14567972
  4alpha-carboxy-4beta-methyl-5alpha-cholest-8-en-3beta-ol + NAD(+) => 4alpha-methyl-5alpha-cholest-8-en-3-one + CO2 + NADH [RHEA:47168] PMID:14567972
  4alpha-carboxyzymosterol + NAD(+) => zymosterone + CO2 + NADH [RHEA:47164] PMID:14567972
  Location: Endoplasmic reticulum membrane; Single-pass membrane protein. Lipid droplet
  Function: Catalyzes the NAD(P)(+)-dependent oxidative decarboxylation of the C4 methyl groups of 4-alpha-carboxysterols in post-squalene cholesterol biosynthesis (PubMed:10369263, PubMed:14567972). Plays a role in the regulation of the endocytic trafficking of EGFR (PubMed:23125191).
Step 5 of 6: 3-keto-steroid reductase/17-beta-hydroxysteroid dehydrogenase 7, gene Hsd17b7, UniProt O88736, EC 1.1.1.270, 1.1.1.210, 1.1.1.62
  estrone + NADPH + H(+) => 17beta-estradiol + NADP(+) [RHEA:24616] PMID:12732193, PMID:9658408
  a 3-oxosteroid + NADPH + H(+) => a 3beta-hydroxysteroid + NADP(+) [RHEA:34787] PMID:12829805, PMID:20659585
  3-dehydro-4alpha-methylzymosterol + NADPH + H(+) => 4alpha-methylzymosterol + NADP(+) [RHEA:36379] PMID:20659585
  zymosterone + NADPH + H(+) => zymosterol + NADP(+) [RHEA:33459] PMID:12829805
  4alpha-methyl-5alpha-cholest-8-en-3-one + NADPH + H(+) => 4alpha-methyl-5alpha-cholest-8-en-3beta-ol + NADP(+) [RHEA:46832] PMID:20659585
  4alpha-methyl-5alpha-cholest-7-en-3-one + NADPH + H(+) => 4alpha-methyl-5alpha-cholest-7-en-3beta-ol + NADP(+) [RHEA:18409]
  5alpha-cholest-8-en-3-one + NADPH + H(+) => 5alpha-cholest-8-en-3beta-ol + NADP(+) [RHEA:46852]
  17beta-hydroxy-5alpha-androstan-3-one + NADPH + H(+) => 5alpha-androstane-3alpha,17beta-diol + NADP(+) [RHEA:42116] PMID:12732193
  17beta-hydroxy-5alpha-androstan-3-one + NADPH + H(+) => 5alpha-androstane-3beta,17beta-diol + NADP(+) [RHEA:16297] PMID:12732193
  Location: Endoplasmic reticulum membrane; Single-pass membrane protein
  Evidence for the pathway: experimental (PMID:12829805)

Pathway: zymosterol biosynthesis (steroid biosynthesis) in Mus musculus (Mouse).
